caffeine degradation II

Organisms with evidence: not recorded in this copy
Source: MetaCyc

Identifier: PWY-6553
Pathway class: Caffeine Degradation
Expected taxonomic range: Camellia; Coffea
Expected taxonomic range: Camellia; Coffea

Steps:
1. caffeine => 1,3,7-trimethylurate (RXN-11548)
   no enzyme is linked to this step in the database
2. 1,3,7-trimethylurate + a methylated methyl donor => 1,3,7,9-tetramethylurate + a demethylated methyl donor (RXN-11549)
   no enzyme is linked to this step in the database
3. 1,3,7,9-tetramethylurate => O(2),1,7,9-tetramethylurate (RXN-11550)
   no enzyme is linked to this step in the database
4. O(2),1,7,9-tetramethylurate + a demethylated methyl donor => O(2),1,9-trimethylurate + a methylated methyl donor (RXN-11551)
   no enzyme is linked to this step in the database
